Cell junction organization

Organism: Homo sapiens
Source: Reactome R-HSA-446728; GO: cell junction assembly (GO:0034329)

Cell junction organization in Reactome currently covers aspects of cell-cell junction organization, cell-extracellular matrix interactions, and Type I hemidesmosome assembly.

Part of: Cell-Cell communication
Sub-pathways:
- Cell-cell junction organization
- Cell-extracellular matrix interactions
- Type I hemidesmosome assembly

Genes (sub-pathways included) (293): 6881, 7999, 9093, ACTN1, ADAM19, ADAM33, ADRM1, AFDN, AGO1, AGO2, AGO3, AGO4, AMOT, ANG, ANGPTL4, ANK3, ARHGAP32, ARHGEF4, ARHGEF6, ARID1A, BANP, BHLHE22, BIRC2, CADM1, CADM2, CADM3, CANX, CBLL1, CD151, CDC42, CDH1, CDH10, CDH11, CDH12, CDH13, CDH15, CDH17, CDH18, CDH19, CDH2, CDH24, CDH3, CDH4, CDH5, CDH6, CDH7, CDH8, CDH9, CLDN1, CLDN10, CLDN11, CLDN12, CLDN14, CLDN15, CLDN16, CLDN17, CLDN18, CLDN19, CLDN2, CLDN20, CLDN22, CLDN23, CLDN3, CLDN4, CLDN5, CLDN6, CLDN7, CLDN8, CLDN9, COL17A1, CRB3, CSNK2A1, CSNK2A2, CSNK2A3, CSNK2B, CTBP1, CTBP2, CTNNA1, CTNNB1, CTNND1, CTSB, CTSL, CTSS, DAD1, DDOST, DNM2, DNTTIP1, DOCK1, DST, EED, ELMO1, EPS15, EZH2, F11R, FARP2, FBLIM1, FERMT2, FLNA, FLNC, FOXA2, FOXF1, FOXJ2, FOXP2, FOXQ1, FURIN, FYN, GANAB, H2AB1, H2AC14, H2AC18, H2AC20, H2AC4, H2AC6, H2AC7, H2AJ, H2AX, H2AZ2, H2BC1, H2BC11, H2BC12, H2BC12L, H2BC13, H2BC14, H2BC15, H2BC17, H2BC21, H2BC26, H2BC3, H2BC4, H2BC5, H2BC9, H3-3A, H3C1, H3C15, H4C1, HACE1, HDAC1, HDAC2, HEYL, HOXC8, IL6, IL6R, IL6ST, ILF3, ILK, ITGA6, ITGB1, ITGB4, JAK1, JAK2, JUP, KDM1A, KLF4, KLF9, KMT5A, LAMA3, LAMB3, LAMC2, LIMS1, LIMS2, MAPK1, MAPK3, MCRIP1, MDM2, MIR10B, MIR200C, MIR451A, MIR9-1, MIR9-2, MIR9-3, MOGS, MOV10, MPHOSPH8, MTBP, MYC, MYCN, NECTIN1, NECTIN2, NECTIN3, NECTIN4, NFKB1, OST4, OSTC, PALS1, PARD3, PARD6A, PARD6B, PARD6G, PARVA, PARVB, PATJ, PCSK6, PCSK7, PIP5K1C, PKM, PLEC, POMT1, POMT2, PRDM8, PRKCI, PRKCSH, PSMA1, PSMA2, PSMA3, PSMA4, PSMA5, PSMA6, PSMA7, PSMB1, PSMB2, PSMB3, PSMB4, PSMB5, PSMB6, PSMB7, PSMC1, PSMC2, PSMC3, PSMC4, PSMC5, PSMC6, PSMD1, PSMD11, PSMD12, PSMD13, PSMD14, PSMD2, PSMD3, PSMD6, PSMD7, PSMD8, PVR, PXN, RAC1, RACK1, RB1, RBBP4, RBBP7, RELA, RNF19B, RPN1, RPN2, RPS27A, RSU1, SDK1, SDK2, SEC11A, SEC11C, SEM1, SIRT1, SMARCA4, SNAI1, SNAI2, SOX10, SP1, SPCS1, SPCS2, SPCS3, SRC, STAT3, STRAP, STT3A, SUZ12, TCF12, TCF3, TESK1, TFAP2A, TGIF2, TIAM1, TLE1, TMEM258, TNRC6A, TNRC6B, TNRC6C, TRAF7, TWIST1, TWIST2, TYK2, UBA52, UBB, UBC, UCA1, VASP, VAV2, VCL, WT1, XIAP, ZBTB33, ZC3H12A, ZEB1, ZEB2, ZMYM2, ZNF217
Severe acute respiratory syndrome coronavirus 2 genes: E